Participants:
- a 1-acyl-sn-glycero-3-phospho-(1D-myo-inositol) [1-acyl-sn-glycero-3-phospho-1D-myo-inositol(1−)]: CHEBI:64771; formula C10H17O12PR, charge -1; SMILES *C(=O)OC[C@@H](O)COP(=O)([O-])O[C@@H]1[C@H](O)[C@H](O)[C@@H](O)[C@H](O)[C@H]1O
- an acyl-CoA [acyl-CoA(4−)]: CHEBI:58342; formula C22H31N7O17P3SR, charge -4; SMILES [1*]C(=O)SCCNC(=O)CCNC(=O)[C@H](O)C(C)(C)COP(=O)([O-])OP(=O)([O-])OC[C@H]1O[C@@H](n2cnc3c(N)ncnc32)[C@H](O)[C@@H]1OP(=O)([O-])[O-]
- a 1,2-diacyl-sn-glycero-3-phospho-(1D-myo-inositol) [1-phosphatidyl-1D-myo-inositol(1−)]: CHEBI:57880; formula C11H16O13PR2, charge -1; SMILES *C(=O)OC[C@H](COP(=O)([O-])O[C@@H]1[C@H](O)[C@H](O)[C@@H](O)[C@H](O)[C@H]1O)OC(*)=O
- CoA [coenzyme A(4−)]: CHEBI:57287; formula C21H32N7O16P3S, charge -4; SMILES CC(C)(COP(=O)([O-])OP(=O)([O-])OC[C@H]1O[C@@H](n2cnc3c(N)ncnc32)[C@H](O)[C@@H]1OP(=O)([O-])[O-])[C@@H](O)C(=O)NCCC(=O)NCCS
Reaction SMILES (left to right): *C(=O)OC[C@@H](O)COP(=O)([O-])O[C@@H]1[C@H](O)[C@H](O)[C@@H](O)[C@H](O)[C@H]1O.[1*]C(=O)SCCNC(=O)CCNC(=O)[C@H](O)C(C)(C)COP(=O)([O-])OP(=O)([O-])OC[C@H]1O[C@@H](N2C=NC3=C2N=CN=C3N)[C@H](O)[C@@H]1OP(=O)([O-])[O-]>>*C(=O)OC[C@H](COP(=O)([O-])O[C@@H]1[C@H](O)[C@H](O)[C@@H](O)[C@H](O)[C@H]1O)OC(*)=O.CC(C)(COP(=O)([O-])OP(=O)([O-])OC[C@H]1O[C@@H](N2C=NC3=C2N=CN=C3N)[C@H](O)[C@@H]1OP(=O)([O-])[O-])[C@@H](O)C(=O)NCCC(=O)NCCS
Status: approved, chemically balanced.

Enzymes curated in Swiss-Prot (11 proteins, 8 organisms):
- Homo sapiens (Human): LCLAT1, Lysocardiolipin acyltransferase 1 (Q6UWP7; physiological direction left-to-right; experimental; PMID:19075029); MBOAT7, Membrane-bound acylglycerophosphatidylinositol O-acyltransferase MBOAT7 (Q96N66; physiological direction left-to-right; experimental; PMID:18094042, PMID:18772128)
- Mus musculus (Mouse): Lclat1, Lysocardiolipin acyltransferase 1 (Q3UN02; physiological direction left-to-right; by similarity); Mboat7, Membrane-bound acylglycerophosphatidylinositol O-acyltransferase MBOAT7 (Q8CHK3; physiological direction left-to-right; experimental; PMID:23097495, PMID:23472195)
- Saccharomyces cerevisiae (strain ATCC 204508 / S288c) (Baker's yeast): ALE1, Lysophospholipid acyltransferase (Q08548; experimental; PMID:17890783)
- Bos taurus (Bovine): MBOAT7, Membrane-bound acylglycerophosphatidylinositol O-acyltransferase MBOAT7 (Q0VCY6; physiological direction left-to-right; by similarity)
- Caenorhabditis briggsae: mboa-7, Membrane-bound acylglycerophosphatidylinositol O-acyltransferase mboa-7 (A8WXS4; by similarity)
- Danio rerio (Zebrafish) (Brachydanio rerio): lclat1, Lysocardiolipin acyltransferase 1 (Q6NYV8; physiological direction left-to-right; by similarity); mboat7, Membrane-bound acylglycerophosphatidylinositol O-acyltransferase mboat7 (Q7SZQ0; physiological direction left-to-right; by similarity)
- Gallus gallus (Chicken): LCLAT1, Lysocardiolipin acyltransferase 1 (Q5F3X0; physiological direction left-to-right; by similarity)
- Xenopus laevis (African clawed frog): mboat7, Membrane-bound acylglycerophosphatidylinositol O-acyltransferase mboat7 (Q5U4T9; physiological direction left-to-right; by similarity)

Literature: PMID:17890783, PMID:18772128, PMID:17726007

These participants make up RHEA:33195: a 1-acyl-sn-glycero-3-phospho-(1D-myo-inositol) + an acyl-CoA = a 1,2-diacyl-sn-glycero-3-phospho-(1D-myo-inositol) + CoA
Cross-references: Reactome R-HSA-1482598.2
General form of 8 reaction(s):
- 1-hexadecanoyl-sn-glycero-3-phospho-(1D-myo-inositol) + hexadecanoyl-CoA = 1,2-dihexadecanoyl-sn-glycero-3-phospho-(1D-myo-inositol) + CoA (RHEA:35871)
- 1-hexadecanoyl-sn-glycero-3-phospho-(1D-myo-inositol) + octadecanoyl-CoA = 1-hexadecanoyl-2-octadecanoyl-sn-glycero-3-phospho-(1D-myo-inositol) + CoA (RHEA:35875)
- 1-hexadecanoyl-sn-glycero-3-phospho-(1D-myo-inositol) + (9Z,12Z)-octadecadienoyl-CoA = 1-hexadecanoyl-2-(9Z,12Z-octadecadienoyl)-sn-glycero-3-phospho-(1D-myo-inositol) + CoA (RHEA:35883)
- 1-octadecanoyl-sn-glycero-3-phospho-(1D-myo-inositol) + (5Z,8Z,11Z,14Z,17Z)-eicosapentaenoyl-CoA = 1-octadecanoyl-2-(5Z,8Z,11Z,14Z,17Z-eicosapentaenoyl)-sn-glycero-3-phospho-(1D-myo-inositol) + CoA (RHEA:36839)
- a 1-acyl-sn-glycero-3-phospho-(1D-myo-inositol) + (5Z,8Z,11Z,14Z,17Z)-eicosapentaenoyl-CoA = a 1-acyl-2-(5Z,8Z,11Z,14Z,17Z-eicosapentaenoyl)-sn-glycero-3-phospho-(1D-myo-inositol) + CoA (RHEA:37011)
- a 1-acyl-sn-glycero-3-phospho-(1D-myo-inositol) + (5Z,8Z,11Z,14Z)-eicosatetraenoyl-CoA = a 1-acyl-2-(5Z,8Z,11Z,14Z-eicosatetraenoyl)-sn-glycero-3-phospho-(1D-myo-inositol) + CoA (RHEA:37015)
- a 1-acyl-sn-glycero-3-phospho-(1D-myo-inositol) + (9Z)-octadecenoyl-CoA = a 1-acyl-2-(9Z-octadecenoyl)-sn-glycero-3-phospho-(1D-myo-inositol) + CoA (RHEA:37623)
- 1-hexadecanoyl-sn-glycero-3-phospho-(1D-myo-inositol) + dodecanoyl-CoA = 1-hexadecanoyl-2-dodecanoyl-sn-glycero-3-phospho-(1D-myo-inositol) + CoA (RHEA:37639)
